EC 3.4.19.9: gamma-glutamyl hydrolase (BRENDA) (part 2 of 3)
Reaction: hydrolysis of a gamma-glutamyl bond

Metals and ions:
- Ca2+, Co2+, Mg2+, Mn2+, and Ni2+ at 5 mM have little effect on enzyme activity; Bacillus sp. (in: Bacteria) [Chunhachart 2006]
- in cationic buffers, the enzyme has a higher activity than in anionic buffers of the same ionic strength and pH; Gallus gallus [Käferstein 1972]
- Ca2+ (activation); Homo sapiens [Chandler 1986, Jaegerstad 1979]
- Ca2+ (slight activation); Homo sapiens [Chandler 1986]
- Cd2+ (slight activation); Homo sapiens [Chandler 1986]
- Fe2+ (slight activation); Homo sapiens [Chandler 1986]
- Mg2+ (activation); Homo sapiens [Chandler 1986, Jaegerstad 1979]
- Mg2+ (slight activation); Homo sapiens [Chandler 1986]
- Mn2+ (Zn2+ or Mn2+ are required); Bacillus phage phiNIT1 [Scorpio 2007]
- Mn2+ (activation); Homo sapiens [Chandler 1986, Jaegerstad 1979]
- Mn2+ (slight activation); Homo sapiens [Chandler 1986]
- Mn2+ (stimulates); Gallus gallus [Rao 1977a, Rao 1977b]
- Na+ (stimulates); Gallus gallus [Rao 1977a, Rao 1977b]
- Ni2+ (slight activation); Homo sapiens [Chandler 1986]
- Zinc (Zn2+ stimulates); Sus scrofa [Bhandari 1990]
- Zinc (contains 4.15-4.47 zinc atoms per molecule of enzyme); Bos taurus [Silink 1975]
- Zn2+ (Zn2+ or Mn2+ are required); Bacillus phage phiNIT1 [Scorpio 2007]
- Zn2+ (a zinc-binding motif, His-Glu-His, is present at the C-terminal end of the beta-sheet. The enzyme has a catalytic center containing a zinc ion and an overall topology resembling mammalian carboxypeptidase A and related enzymes); Bacillus phage phiNIT1 [Fujimoto 2012]

Activators (+):
- erythromycin slightly stimulates the enzyme-mediated phagocytosis; Bacillus phage phiNIT1 [Scorpio 2007]
- preincubation of the enzyme at 25 °C for 2 h is necessary to obtain maximal activity; Rattus norvegicus [Alexander 2008]
- 2-mercaptoethanol; Sus scrofa [Bhandari 1990]
- 2-mercaptoethanol (stimulates); Gallus gallus, Rattus norvegicus [Rao 1977a, Rao 1977b, Horne 1981]
- p-hydroxymercuribenzoate (slightly enhances activity); Homo sapiens [Reisenauer 1981]
- sulfhydryl compounds (activate); Homo sapiens [Lakshmaiah 1980]
- Urea (low concentrations stimulate); Gallus gallus [Rao 1977a, Rao 1977b]

Inhibitors (-):
- no inhibition by 2-mercaptomethylglutaric acid; Pisum sativum [Lin 1993]
- no inhibition by EDTA, PMSF, or iodoacetic acid at 5 mM; Bacillus sp. (in: Bacteria) [Chunhachart 2006]
- no inhibition by alpha-diglutamic acid; no inhibition by alpha-triglutamic acid; no inhibition by glutamic acid; Homo sapiens [Wang 1986]
- no inhibition by anionic polysaccharides; no inhibition by pteroic acid; no inhibition by pteroylglutamate; Homo sapiens, Sus scrofa [Gregory 1987]
- no inhibition by competitive inhibitors of serine and cysteine proteinases; no inhibition by phosphoramidon; Myrothecium sp. [Tanaka 1993]
- no inhibition by diisopropylfluorophosphate; Micromonospora melanosporea [Muro 1990]
- no inhibition by diphenylhydantoin or salicylazosulfapyridine; no inhibition by ethanol; Homo sapiens [Reisenauer 1981]
- the active centre is not blocked by thiol reagents or fluorophosphates; Gallus gallus [Käferstein 1972]
- 4-hydroxymercuribenzoate; Rattus norvegicus [Shafizadeh 2007]
- 4-hydroxymercuribenzoate (40% inhibition at 5 mM); Bacillus sp. (in: Bacteria) [Chunhachart 2006]
- 6-diazo-5-oxo-norleucine; Homo sapiens [Schneider 2006]
- acivicin; Homo sapiens [Schneider 2006]
- azaserine; Homo sapiens [Schneider 2006]
- Cd2+; Bos taurus [Silink 1975]
- citrate; Gallus gallus [Rao 1977a]
- concanavalin A; Bos taurus [Silink 1975]
- Cu2+; Bos taurus, Micromonospora melanosporea [Silink 1975, Muro 1990]
- Cu2+ (weak); Myrothecium sp. [Tanaka 1993]
- Dextran sulfate; Rattus norvegicus, Bos taurus [Elsenhans 1984, Silink 1975]
- DNA; Bos taurus [Silink 1975]
- EDTA; Micromonospora melanosporea [Muro 1990]
- EDTA (no inhibition); Myrothecium sp. [Tanaka 1993]
- Fe3+; Bos taurus [Silink 1975]
- gamma-diglutamate; Homo sapiens [Wang 1986]
- heparin; Rattus norvegicus, Bos taurus [Elsenhans 1984, Silink 1975]
- heparin (no inhibition); Pisum sativum [Lin 1993]
- Hg2+; Bos taurus [Silink 1975]
- iodoacetate; Homo sapiens [Chave 1999]
- iodoacetate (inhibition of wild-type enzyme and mutant enzymes C19A, C124A and C290A); Homo sapiens [Rhee 1998]
- Mn2+; Bos taurus [Silink 1975]
- NaF; Homo sapiens [Chandler 1986]
- NEM; Bos taurus [Silink 1975]
- Ni2+; Micromonospora melanosporea [Muro 1990]
- o-phenanthroline; Micromonospora melanosporea [Muro 1990]
- p-Aminobenzoate (0.1 mM: no inhibition, 30% inhibition at 1.0 mM); Homo sapiens [Chandler 1986]
- p-aminobenzoylglutamate (slight); Homo sapiens [Wang 1986]
- p-hydroxymercuribenzoate; Rattus norvegicus, Pisum sativum [Elsenhans 1984, Lin 1993]
- p-hydroxymercuribenzoate (soluble intracellular enzyme is inhibited, membrane-bound brush-border enzyme not); Homo sapiens [Reisenauer 1977]
- p-Hydroxymercuriphenylsulfonate; Rattus norvegicus [Horne 1981]
- PCMB; Gallus gallus, Bos taurus, Micromonospora melanosporea, Myrothecium sp. [Rao 1977a, Silink 1975, Muro 1990, Tanaka 1993]
- Phenylmethylsulfonylfluoride; Pisum sativum [Lin 1993]
- Phenylmethylsulfonylfluoride (no inhibition); Myrothecium sp. [Tanaka 1993]
- poly-gamma-glutamic acid; Rattus norvegicus [Elsenhans 1984]
- Pterine; Homo sapiens [Wang 1986]
- pteroyldiglutamate (hydrolysis of pteroyltriglutamate); Homo sapiens [Wang 1986]
- Pteroylheptaglutamate (hydrolysis of pteroyltriglutamate); Homo sapiens [Wang 1986]
- pteroylpentaglutamate (hydrolysis of pteroyltriglutamate); Pisum sativum [Lin 1993]
- RNA; Bos taurus [Silink 1975]
- Salicylazosulfapyridine; Homo sapiens [Reisenauer 1981]
- substituted and reduced pteroylglutamate (0.1 mM: not, 30% inhibition at 1.0 mM); Homo sapiens [Chandler 1986]
- Zn2+; Pisum sativum [Lin 1993]
- Zn2+ (0.1 mM zinc acetate, weak); Homo sapiens [Wang 1986]
- Zn2+ (bile enzyme inhibited at pH 7.5 but not at pH 4.5); Rattus norvegicus [Horne 1981]

KM:
- Km of methotrexate polyglutamates; Mus musculus [Samuels 1986]
- Michaelis-Menten kinetics, detailed steady-state kinetics and partial pre-steady-state kinetics, stopped-flow method, overview; Rattus norvegicus [Alexander 2008]
- 0.00021 mM for Pteroylheptaglutamate; Rattus norvegicus [Elsenhans 1984]
- 0.00052 mM for pteroylpentaglutamate (37°C, pH 6.0, AtGGH2); Arabidopsis thaliana [Orsomando 2005]
- 0.00055 mM for Pteroyltriglutamate; Homo sapiens [Chandler 1986]
- 0.0006 mM for pteroyldiglutamate; Homo sapiens [Chandler 1986]
- 0.0006 mM for Pteroylheptaglutamate; Homo sapiens [Chandler 1986]
- 0.00067 mM for Pteroyltriglutamate; Rattus norvegicus [Elsenhans 1984]
- 0.00079 mM for pteroylpentaglutamate (37°C, pH 6.0, AtGGH1); Arabidopsis thaliana [Orsomando 2005]
- 0.00083 mM for N5-methyltetrahydropteroyltetraglutamate; Gallus gallus [Rao 1977a]
- 0.00098 mM for p-aminobenzoylpentaglutamate; Solanum lycopersicum [Akhtar 2008]
- 0.0012 mM for folic acid pentaglutamate; Solanum lycopersicum [Akhtar 2008]
- 0.0012 mM for Pteroyltriglutamate; Homo sapiens [Wang 1986]
- 0.00131 mM for p-aminobenzoylpentaglutamate; Solanum lycopersicum [Akhtar 2008]
- 0.00138 mM for folic acid pentaglutamate; Solanum lycopersicum [Akhtar 2008]
- 0.0015 mM for p-aminobenzoylpentaglutamate (37°C, pH 6.0, AtGGH1); Arabidopsis thaliana [Orsomando 2005]
- 0.0016 mM for Pteroyltriglutamate; Homo sapiens [Reisenauer 1981]
- 0.0017 mM for Pteroyltriglutamate; Bos taurus [Silink 1975]
- 0.00186 mM for p-aminobenzoylpentaglutamate (37°C, pH 6.0, AtGGH2); Arabidopsis thaliana [Orsomando 2005]
- 0.0076 mM for 5-L-glutamyl-4-nitroanilide (pH 7.8, 52°C); Geobacillus thermodenitrificans [Castellano 2010]
- 0.0076 mM for L-glutamic acid gamma-(4-nitroanilide) (Vmax: 0.36 micromol/min/mg); Geobacillus thermodenitrificans [Castellano 2010]
- 0.0091 mM for Pteroyltriglutamate; Sus scrofa [Bhandari 1990]
- 0.0214 mM for methotrexate diglutamate (mutant enzyme E222A); Homo sapiens [Chave 2000]
- 0.0222 mM for methotrexate diglutamate (mutant enzyme C19A); Homo sapiens [Chave 1999]
- 0.0231 mM for methotrexate diglutamate (mutant enzyme C290A); Homo sapiens [Chave 1999]
- 0.024 mM for Pteroyltriglutamate; Pisum sativum [Lin 1993]
- 0.0287 mM for Pteroyltriglutamate (pH 4.0); Sus scrofa [Bhandari 1990]
- 0.02945 mM for methotrexate diglutamate (wild-type enzyme); Homo sapiens [Chave 2000]
- 0.0299 mM for methotrexate diglutamate (mutant enzyme H171N); Homo sapiens [Chave 2000]
- 0.0303 mM for methotrexate diglutamate (mutant enzyme C124A); Homo sapiens [Chave 1999]
- 0.049 mM for methotrexate diglutamate (wild-type enzyme); Homo sapiens [Chave 1999]
- 0.057 mM for 5-formyltetrahydrofolate triglutamate (Vmax: 87.6 nmol/min/microg); Danio rerio [Kao 2009]
- 6 mM for pteroyltetraglutamate; Homo sapiens [Jaegerstad 1979]

kcat:
- pteroyltriglutamate: 732 gamma-glutamyl bonds are cleaved per min per mol of enzyme; Bos taurus [Silink 1975]
- 0.04-1.97 s-1 for pteroylpentaglutamate (37°C, pH 6.0, AtGGH2); Arabidopsis thaliana [Orsomando 2005]
- 0.96 s-1 for p-aminobenzoylpentaglutamate; Solanum lycopersicum [Akhtar 2008]
- 1.08 s-1 for p-aminobenzoylpentaglutamate; Solanum lycopersicum [Akhtar 2008]
- 1.1 s-1 for pteroylpentaglutamate (37°C, pH 6.0, AtGGH1); Arabidopsis thaliana [Orsomando 2005]
- 1.69 s-1 for folic acid pentaglutamate; Solanum lycopersicum [Akhtar 2008]
- 19.46 s-1 for pteroylpentaglutamate (37°C, pH 6.0, AtGGH1); Arabidopsis thaliana [Orsomando 2005]
- 2.13 s-1 for folic acid pentaglutamate; Solanum lycopersicum [Akhtar 2008]
- 48.2 s-1 for 5-formyltetrahydrofolate triglutamate (Vmax: 87.6 nmol/min/microg); Danio rerio [Kao 2009]
- 5.51 s-1 for p-aminobenzoylpentaglutamate (37°C, pH 6.0, AtGGH2); Arabidopsis thaliana [Orsomando 2005]
- 8.29 s-1 for p-aminobenzoylpentaglutamate (37°C, pH 6.0, AtGGH1); Arabidopsis thaliana [Orsomando 2005]
- 8.74 s-1 for pteroylpentaglutamate (37°C, pH 6.0, AtGGH2); Arabidopsis thaliana [Orsomando 2005]

Specific activity:
- HPLC assay; Homo sapiens [Krungkrai 1987]
- assay using pteroyl-labeled substrates and selective short-term bacterial uptake for product determination; Rattus norvegicus [Elsenhans 1980]
- highest activity in the postprandial duodenal luminal fluid at pH 4.5; Rattus norvegicus [Shafizadeh 2007]
- 5.139 µmol/min/mg; Rattus norvegicus [Wang 1993]

Function:
- malfunction (the association of -401C/T and +452C/T polymorphisms of gamma-glutamyl hydrolase and the risk of relapse to acute lymphoblastic leukemia is investigated. An association between the -401C/T polymorphism and the risk of relapse is found, patients with the -401T/T genotype have 10.83 more chance of a relapse of leukemia. No association is found between the +452C/T polymorphism and the risk of relapse); Homo sapiens [Organista-Nava 2010]
- physiological function (gamma-Glutamyl hydrolase modulation-induced changes in total intracellular folate concentrations and content of long-chain folyl-polyglutamates are associated with functionally significant DNA methylation alterations in important biological pathways including cell cycle, cellular development, and cellular growth and proliferation); Homo sapiens [Kim 2015]
- physiological function (overexpression of gamma-glutamyl hydrolase significantly decreases chemosensitivity of MDA-MB-435 cells to 5-fluorouracil and methotrexate at all folate concentrations as expected. In contrast, in HCT116 cells this predicted effect is observed only at very high folate concentration, and as the folate concentration decreases this effect becomes null or paradoxically increases. Inhibition of gamma-glutamyl hydrolase significantly increases chemosensitivity of both cancer cells to 5-fluorouracil at all folate concentrations. gamma-Glutamyl hydrolase inhibition significantly decreases chemosensitivity of both cancer cells to methotrexate at all folate concentrations. In both modulation systems and cell lines, the magnitude of chemosensitivity effect incrementally increases as folate concentration increases); Homo sapiens [Kim 2013]

Expression:
- down-regulated (reduced expression of GGH is a predictive factor of a reduced folate level after leucovorin administration in colorectal cancer); Homo sapiens [Sadahiro 2010]

Localisation:
- brush border (vesicles); Homo sapiens, Sus scrofa [Gregory 1987]
- brush border membrane; Rattus norvegicus [Shafizadeh 2007]
- cytoplasm (lysosome-like); Homo sapiens [Jaegerstad 1979]
- cytosol (mainly, only minor amounts in the vacuolar and mitochondrial fraction); Pisum sativum [Lin 1993]
- extracellular; Rattus norvegicus [Shafizadeh 2007]
- intracellular; Homo sapiens, Rattus norvegicus, Mus musculus [Wang 1986, Eisele 2006, Schneider 2006, Shafizadeh 2007]
- lysosome; Gallus gallus, Bos taurus, Homo sapiens, Mus musculus, Rattus norvegicus [Rao 1977a, Silink 1975, Wang 1986, Galivan 2000, Schneider 2006, Shafizadeh 2007]
- soluble (intracellular); Homo sapiens [Reisenauer 1977]
- vacuole; Beta vulgaris, Pisum sativum, Arabidopsis thaliana [Orsomando 2005]

Source tissue:
- bile; Homo sapiens, Rattus norvegicus [Reisenauer 1981, Shafizadeh 2007]
- bladder; Homo sapiens [Pollard 2009]
- bone marrow; Mus musculus [Samuels 1986]
- brain; Rattus norvegicus, Mus musculus [Hartley 1988, Tsirulnikov 2012]
- breast; Homo sapiens [Schneider 2006]
- breast cancer cell; Homo sapiens [Schneider 2006]
- CCRF S-180 II cell; Mus musculus [Samuels 1986]
- colorectal cancer cell; Homo sapiens [Sadahiro 2010]
- colorectal cancer cell (primary, low enzyme expression level in cells from the CpG island methylator phenotype, overview); Homo sapiens [Kawakami 2008]
- cotyledon (six-day-old); Pisum sativum [Lin 1993]
- culture filtrate; Myrothecium sp. [Tanaka 1993]
- culture medium (of H35 hepatoma cells); Rattus norvegicus [Wang 1993]
- duodenal luminal fluid (high activity at pH 4.5); Rattus norvegicus [Shafizadeh 2007]
- duodenum; Rattus norvegicus [Shafizadeh 2007]
- enterocyte; Rattus norvegicus [Shafizadeh 2007]
- flower bud; Solanum lycopersicum [Akhtar 2008]
- fruit (and all other organs); Solanum lycopersicum [Akhtar 2008]
- granulocyte; Homo sapiens [Jaegerstad 1979]
- HCT-116 cell; Homo sapiens [Kim 2013]
- HCT-116 cell (gamma-glutamyl hydrolase overexpression decreases global DNA methylation and DNA methyltransferase activity, while gamma-glutamyl hydrolase inhibition increases global DNA methylation and DNA methyltransferase activity. gamma-Glutamyl hydrolase modulation influences CpG promoter DNA methylation and gene expression involved in important biological pathways including cell cycle, cellular development, and cellular growth and proliferation); Homo sapiens [Kim 2015]
- Hep-G2 cell; Homo sapiens [Schneider 2006]
- hepatocyte; Rattus norvegicus [Shafizadeh 2007]
- HL-60 cell; Homo sapiens [Rhee 1998]
- ileum; Rattus norvegicus [Shafizadeh 2007]
- intestine; Gallus gallus, Homo sapiens [Rosenberg 1980, Schneider 2006]
- intestine (mucosa); Rattus norvegicus [Elsenhans 1984]
- jejunum; Homo sapiens [Lavoie 1975, Wang 1986]
- jejunum (brush-border membrane vesicles); Homo sapiens, Sus scrofa [Gregory 1987]
- jejunum (enzyme expression in mucosa); Rattus norvegicus [Shafizadeh 2007]
- jejunum (mucosal brush-border); Homo sapiens [Reisenauer 1977, Reisenauer 1981, Chandler 1986]
- kidney; Mus musculus [Samuels 1986]
- L-1210 cell; Mus musculus [Samuels 1986]
- leaf; Pisum sativum [Orsomando 2005]
- liver; Gallus gallus, Homo sapiens, Bos taurus, Mus musculus [Rao 1977a, Rao 1977b, Baugh 1970, Silink 1975, Samuels 1986, Schneider 2006]
- liver (enzyme expression); Rattus norvegicus [Shafizadeh 2007]
- lung; Homo sapiens [Schneider 2006]
- lung (neuroendocrine tumor cell); Homo sapiens [He 2004]
- lymphoblastic leukemia cell; Homo sapiens [Cheng 2006]
- MCF-7 cell; Homo sapiens [Schneider 2006]
- MDA-MB-435 cell; Homo sapiens [Kim 2013]
- MDA-MB-435 cell (gamma-glutamyl hydrolase overexpression decreases global DNA methylation and DNA methyltransferase activity, while gamma-glutamyl hydrolase inhibition increases global DNA methylation and DNA methyltransferase activity. gamma-Glutamyl hydrolase modulation influences CpG promoter DNA methylation and gene expression involved in important biological pathways including cell cycle, cellular development, and cellular growth and proliferation); Homo sapiens [Kim 2015]
- mucosa (duodenal, jejunal, and ileal mucosa); Rattus norvegicus [Shafizadeh 2007]
- neuroendocrine tumor cell (pulmonary, expression of gamma-glutamyl hydrolase correlates with poor prognosis); Homo sapiens [He 2004]
- pancreas; Gallus gallus [Käferstein 1972, Leichter 1977, Chen 2007]
- pancreas (enzyme expression); Rattus norvegicus [Shafizadeh 2007]
- pancreatic juice; Sus scrofa, Rattus norvegicus [Bhandari 1990, Shafizadeh 2007]
- plasma; Homo sapiens, Rattus norvegicus [Lakshmaiah 1980, Horne 1981]
- root; Beta vulgaris [Orsomando 2005]
- serum; Homo sapiens, Rattus norvegicus [Lavoie 1975, Krungkrai 1987, Shafizadeh 2007]
- small intestine; Mus musculus, Rattus norvegicus [Samuels 1986, Shafizadeh 2007]

Post-translational modification:
- glycoprotein; Bos taurus, Homo sapiens [Silink 1975, Eisele 2006]
- glycoprotein (from cancer cells); Rattus norvegicus [Schneider 2006]
- glycoprotein (from cancer cells, the enzyme is glycosylated at Asn139, Asn179, partially at Asn283, but not at Asn92); Homo sapiens [Schneider 2006]
- proteolytic modification (precursor homotetrameric protein of 61000 Da per subunit undergoes an internal post-translational cleavage into 40 and 21 kDa shorter subunits, which are then assembled into an active heterotetramer composed of two 40 and two 21 kDa subunits); Geobacillus thermodenitrificans [Castellano 2010]
- proteolytic modification (the enzyme is synthesized as a precursor homotetrameric protein of 60 kDa per subunit, and undergoes an internal post-translational cleavage of the 60 kDa monomer into 40 kDa and 21 kDa shorter subunits, which are then assembled into an active heterotetramer composed of two 40 kDa and two 21 kDa subunits); Geobacillus thermodenitrificans [Castellano 2010]

Variants:
- the enzyme forms very stable dimeric complexes with the glycosylated human enzyme, overview; Rattus norvegicus [Eisele 2006]
- the recombinant glycosylated enzyme forms very stable dimeric complexes with the recombinant His-tagged rat enzyme, overview; Homo sapiens [Eisele 2006]
- C108A (complete loss of hydrolytic activity); Danio rerio [Chuankhayan 2013]
- C110A (inactive mutant enzyme); Homo sapiens [Chave 2000]
- C124A (Km-value for methotrexate diglutamate is not significantly different from the Km-value of the wild-type enzyme. Specific activity is significantly lower than that of the wild-type enzyme, but the mutant protein has a higher amount of contaminating protein); Homo sapiens [Chave 1999]
- C19A (Km-value for methotrexate diglutamate is not significantly different from the Km-value of the wild-type enzyme. Specific activity is significantly lower than that of the wild-type enzyme, but the mutant protein has a higher amount of contaminating protein); Homo sapiens [Chave 1999]
- C290A (Km-value for methotrexate diglutamate is not significantly different from the Km-value of the wild-type enzyme); Homo sapiens [Chave 1999]
- E165A (mutant shows no poly-gamma-glutamate hydrolysis activity); Bacillus phage phiNIT1 [Fujimoto 2012]
- E222A (maximal velocity with methotrexate diglutamate is reduced 6fold relative to the wild-type enzyme); Homo sapiens [Chave 2000]
- E45A (mutant shows no poly-gamma-glutamate hydrolysis activity); Bacillus phage phiNIT1 [Fujimoto 2012]
- F20A (about 40% decrease in hyrolytic activity); Danio rerio [Chuankhayan 2013]
- F20A/C108A (complete loss of hydrolytic activity); Danio rerio [Chuankhayan 2013]
- F20R (about 40% increase in hyrolytic activity); Danio rerio [Chuankhayan 2013]
- F20R/C108A (complete loss of hydrolytic activity); Danio rerio [Chuankhayan 2013]
- H103A (mutant shows no poly-gamma-glutamate hydrolysis activity); Bacillus phage phiNIT1 [Fujimoto 2012]
- H171N (maximal velocity with methotrexate diglutamate is reduced 250fold relative to the wild-type enzyme); Homo sapiens [Chave 2000]
- H218N (complete loss of hydrolytic activity. Residue His218 alone suffices to catalyze the hydrolysis of the gamma-glutamate bond in gamma-glutamyl hydrolase); Danio rerio [Chuankhayan 2013]
- H220A (inactive mutant enzyme); Homo sapiens [Chave 2000]
- H220N (site-directed mutagenesis, inactive mutant); Homo sapiens [Eisele 2006]
- H40A (mutant shows no poly-gamma-glutamate hydrolysis activity); Bacillus phage phiNIT1 [Fujimoto 2012]
- H78A (mutant shows no poly-gamma-glutamate hydrolysis activity); Bacillus phage phiNIT1 [Fujimoto 2012]
- T127I (distribution of the naturally occuring T127I polymorphism of the enzyme in a Japanese population, genotype distribution and allele frequency, Hardy-Weinberg equilibrium, comparison to Caucasians and in African-Americans populations, overview); Homo sapiens [Hayashi 2007]
- T353A (mutation abolishes the post-translational cleavage of the pro-enzyme, but does not completely block the hydrolytic action); Geobacillus thermodenitrificans [Castellano 2010]
- T353A (mutation of the N-terminal residue of the 21 kDa subunit, abolishes the post-translational cleavage of the pro-enzyme, but does not completely block the hydrolytic action); Geobacillus thermodenitrificans [Castellano 2010]

References:
[Rao 1977a] Rao, K.N.; Noronha, J.M. Studies on the enzymatic hydrolysis of polyglutamyl folates by chicken liver folyl poly-gamma-glutamyl carboxypeptidase. I. Intracellular localization, purification and partial characterization of the enzyme (1977), Biochim. Biophys. Acta, 481, 594-607.
[Rao 1977b] Rao, K.N.; Noronha, J.M. Studies on the enzymatic hydrolysis of polyglutamyl folates by chicken liver folyl poly-gamma-glutamyl carboxypeptidase. II. Structural studies (1977), Biochim. Biophys. Acta, 481, 608-616.
[Elsenhans 1984] Elsenhans, B.; Ahmad, O.; Rosenberg, I.H. Isolation and characterization of pteroylpolyglutamate hydrolase from rat intestinal mucosa (1984), J. Biol. Chem., 259, 6364-6368.
[Baugh 1970] Baugh, C.M.; Stevens, J.C.; Krumdieck, C.L. Studies on gamma-glutamyl carboxypeptidase. I. The solid phase synthesis of analogs of polyglutamates of folic acid and their effects on human liver gamma-glutamyl carboxypeptidase (1970), Biochim. Biophys. Acta, 212, 116-125.
[Silink 1975] Silink, M.; Reddel, R.; Bethel, M.; Rowe, P.B. Gamma-glutamyl hydrolase conjugase. Purification and properties of the bovine hepatic enzyme (1975), J. Biol. Chem., 250, 5982-5994.
[Lakshmaiah 1980] Lakshmaiah, N.; Ramasastri, B.V. Plasma folic acid conjugase (1980), Methods Enzymol., 66, 670-678.
[Reisenauer 1977] Reisenauer, A.M. Folate conjugase: two separate activities in human jejunum (1977), Science, 198, 196-197.
[Muro 1990] Muro, T.; Nagamori, Y.; Okada, S.; Tominaga, Y. Some properties and action of poly(glutamic acid) hydrolase II from Micromonospora melanosporea IFO 12515 (1990), Agric. Biol. Chem., 54, 1065-1067.
[Lin 1993] Lin, S.; Rogiers, S.; Cossins, E.A. gamma-Glutamyl hydrolase from pea cotyledons (1993), Phytochemistry, 32, 1109-1117.
[Wang 1993] Wang, Y.; Nimec, Z.; Ryan, T.J.; Dias, J.A.; Galivan, J. The properties of the secreted gamma-glutamyl hydrolases from H35 hepatoma cells (1993), Biochim. Biophys. Acta, 1164, 227-235.
[Tanaka 1993] Tanaka, T.; Hiruta, O.; Futamura, T.; Uotani, K.; Satoh, A.; Taniguchi, M.; Or, S. Purification and characterization of poly(g-glutamic acid) hydrolase from a filamentous fungus, Myrothecium sp. TM-4222 (1993), Biosci. Biotechnol. Biochem., 57, 2148-2153.
[Käferstein 1972] Käferstein, H.; Jaenicke, L. Gamma glutamyl carboxypeptidase from chicken pancreas (1972), Hoppe-Seyler's Z. Physiol. Chem., 353, 1153-1158.
[Reisenauer 1981] Reisenauer, A.M.; Halsted, C.H. Human jejunal brush border folate conjugase. Characteristics and inhibition by salicylazosulfapyridine (1981), Biochim. Biophys. Acta, 659, 62-69.
[Horne 1981] Horne, D.W.; Krumdieck, C.L.; Wagner, C. Properties of folic acid gamma-glutamyl hydrolase (conjugase) in rat bile and plasma (1981), J. Nutr., 111, 442-449.
[Hartley 1988] Hartley, D.M.; Snodgrass, S.R.; Bradshaw, P.A. The measurement of gamma-glutamyl hydrolase (conjugase) activity in rat brain (1988), Neurochem. Res., 13, 147-151.
[Chandler 1986] Chandler, C.J.; Wang, T.T.Y.; Halsted, C.H. Pteroylpolyglutamate hydrolase from human jejunal brush borders. Purification and characterization (1986), J. Biol. Chem., 261, 928-933.
[Lavoie 1975] Lavoie, A.; Tripp, E.; Hoffbrand, A.V. Sephadex-gel filtration and heat stability of human jejunal and serum pteroylpolyglutamate hydrolase (folate conjugase). Evidence for two different forms (1975), Biochem. Med., 13, 1-6.
[Wang 1986] Wang, T.T.Y.; Chandler, C.J.; Halsted, C.H. Intracellular pteroylpolyglutamate hydrolase from human jejunal mucosa. Isolation and characterization (1986), J. Biol. Chem., 261, 13551-13555.
[Krungkrai 1987] Krungkrai, J.; Yuthavong, Y.; Webster, H.K. High-performance liquid chromatographic assay for pteroylpolyglutamate hydrolase (1987), J. Chromatogr., 417, 47-56.
[Elsenhans 1980] Elsenhans, B.; Selhub, J.; Rosenberg, I.H. Assay of folylpolyglutamate hydrolase using pteroyl-labeled substrates and selective short-term bacterial uptake for product determination (1980), Methods Enzymol., 66, 663-666.
[Rosenberg 1980] Rosenberg, I.H.; Saini, P.K. Folylpolyglutamate endopeptidase from chicken intestine: isolation with the aid of affinity chromatography (1980), Methods Enzymol., 66, 667-670.
[Leichter 1977] Leichter, J.; Butterworth, C.E.Jr.; Krumdieck, C.L. Partial purification and some properties of pteroylpolyglutamate hydrolase (conjugase) from chicken pancreas (1977), Proc. Soc. Exp. Biol. Med., 154, 98-101.
[Bhandari 1990] Bhandari, S.D.; Gregory, J.F.3rd.; Renuart, D.R.; Merritt, A.M. Properties of pteroylpolyglutamate hydrolase in pancreatic juice of the pig (1990), J. Nutr., 120, 467-475.
[Gregory 1987] Gregory, J.F.3rd.; Ink, S.L.; Cerda, J.J. Comparison of pteroylpolyglutamate hydrolase (folate conjugase) from porcine and human intestinal brush border membrane (1987), Comp. Biochem. Physiol. B, 88, 1135-1141.
[Samuels 1986] Samuels, L.L.; Goutas, L.J.; Priest, D.G.; Piper, J.R.; Sirotnak, F.M. Hydrolytic cleavage of methotrexate gamma-polyglutamates by folylpolyglutamyl hydrolase derived from various tumors and normal tissues of the mouse (1986), Cancer Res., 46, 2230-2235.
[Jaegerstad 1979] Jaegerstad, M.; Olsson, I. Pteroylpolyglutamate hydrolase of human granulocytes. I. Partial purification and kinetic studies (1979), Scand. J. Clin. Lab. Invest., 39, 343-349.
[Chave 2000] Chave, K.J.; Auger, I.E.; Galivan, J.; Ryan, T.J. Molecular modeling and site-directed mutagenesis define the catalytic motif in human gamma -glutamyl hydrolase (2000), J. Biol. Chem., 275, 40365-40370.
[Galivan 2000] Galivan, J.; Ryan, T.J.; Chave, K.; Rhee, M.; Yao, R.; Yin, D. Glutamyl hydrolase: pharmacological role and enzymatic characterization (2000), Pharmacol. Ther., 85, 207-215.
[Chave 1999] Chave, K.J.; Galivan, J.; Ryan, T.J. Site-directed mutagenesis establishes cysteine-110 as essential for enzyme activity in human gamma-glutamyl hydrolase (1999), Biochem. J., 343, 551-555.
[Rhee 1998] Rhee, M.S.; Lindau-Shepard, B.; Chave, K.J.; Galivan, J.; Ryan, T.J. Characterization of human cellular gamma-glutamyl hydrolase (1998), Mol. Pharmacol., 53, 1040-1046.
[He 2004] He, P.; Varticovski, L.; Bowman, E.D.; Fukuoka, J.; Welsh, J.A.; Miura, K.; Jen, J.; Gabrielson, E.; Brambilla, E.; Travis, W.D.; Harris, C.C. Identification of carboxypeptidase E and gamma-glutamyl hydrolase as biomarkers for pulmonary neuroendocrine tumors by cDNA microarray (2004), Hum. Pathol., 35, 1196-1209.
[Orsomando 2005] Orsomando, G.; de la Garza, R.D.; Green, B.J.; Peng, M.; Rea, P.A.; Ryan, T.J.; Gregory, J.F.; Hanson, A.D. Plant gamma-glutamyl hydrolases and folate polyglutamates: characterization, compartmentation, and co-occurrence in vacuoles (2005), J. Biol. Chem., 280, 28877-28884.
[Cheng 2006] Cheng, Q.; Cheng, C.; Crews, K.R.; Ribeiro, R.C.; Pui, C.H.; Relling, M.V.; Evans, W.E. Epigenetic regulation of human gamma-glutamyl hydrolase activity in acute lymphoblastic leukemia cells (2006), Am. J. Hum. Genet., 79, 264-274.
[Scorpio 2007] Scorpio, A.; Chabot, D.J.; Day, W.A.; Obrien, D.K.; Vietri, N.J.; Itoh, Y.; Mohamadzadeh, M.; Friedlander, A.M. Poly-gamma-glutamate capsule-degrading enzyme treatment enhances phagocytosis and killing of encapsulated Bacillus anthracis (2007), Antimicrob. Agents Chemother., 51, 215-222.
[Alexander 2008] Alexander, J.P.; Ryan, T.J.; Ballou, D.P.; Coward, J.K. Gamma-glutamyl hydrolase: kinetic characterization of isopeptide hydrolysis using fluorogenic substrates (2008), Biochemistry, 47, 1228-1239.
[Eisele 2006] Eisele, L.E.; Chave, K.J.; Lehning, A.C.; Ryan, T.J. Characterization of human gamma-glutamyl hydrolase in solution demonstrates that the enzyme is a non-dissociating homodimer (2006), Biochim. Biophys. Acta, 1764, 1479-1486.
[Hayashi 2007] Hayashi, H.; Fujimaki, C.; Inoue, K.; Suzuki, T.; Itoh, K. Genetic polymorphism of C452T (T127I) in human gamma-glutamyl hydrolase in a Japanese population (2007), Biol. Pharm. Bull., 30, 839-841.
[Chunhachart 2006] Chunhachart, O.; Itoh, T.; Sukchotiratana, M.; Tanimoto, H.; Tahara, Y. Characterization of gamma-glutamyl hydrolase produced by Bacillus sp. isolated from Thai Thua-nao (2006), Biosci. Biotechnol. Biochem., 70, 2779-2782.
[Kawakami 2008] Kawakami, K.; Ooyama, A.; Ruszkiewicz, A.; Jin, M.; Watanabe, G.; Moore, J.; Oka, T.; Iacopetta, B.; Minamoto, T. Low expression of gamma-glutamyl hydrolase mRNA in primary colorectal cancer with the CpG island methylator phenotype (2008), Br. J. Cancer, 98, 1555-1561.
[Schneider 2006] Schneider, E.; Ryan, T.J. Gamma-glutamyl hydrolase and drug resistance (2006), Clin. Chim. Acta, 374, 25-32.
[Chen 2007] Chen, L.; Eitenmiller, R.R. Optimization of the trienzyme extraction for the microbiological assay of folate in vegetables (2007), J. Agric. Food Chem., 55, 3884-3888.
[Shafizadeh 2007] Shafizadeh, T.B.; Halsted, C.H. gamma-Glutamyl hydrolase, not glutamate carboxypeptidase II, hydrolyzes dietary folate in rat small intestine (2007), J. Nutr., 137, 1149-1153.
[Kao 2009] Kao, T.T.; Chang, W.N.; Wu, H.L.; Shi, G.Y.; Fu, T.F. Recombinant zebrafish gamma-glutamyl hydrolase exhibits properties and catalytic activities comparable with those of mammalian enzyme (2009), Drug Metab. Dispos., 37, 302-309.
[Akhtar 2008] Akhtar, T.A.; McQuinn, R.P.; Naponelli, V.; Gregory, J.F.; Giovannoni, J.J.; Hanson, A.D. Tomato gamma-glutamylhydrolases: expression, characterization, and evidence for heterodimer formation (2008), Plant Physiol., 148, 775-785.
[Castellano 2010] Castellano, I.; Merlino, A.; Rossi, M.; La Cara, F. Biochemical and structural properties of gamma-glutamyl transpeptidase from Geobacillus thermodenitrificans: An enzyme specialized in hydrolase activity (2010), Biochimie, 92, 464-474.
[Pollard 2009] Pollard, C.; Nitz, M.; Baras, A.; Williams, P.; Moskaluk, C.; Theodorescu, D. Genoproteomic mining of urothelial cancer suggests {gamma}-glutamyl hydrolase and diazepam-binding inhibitor as putative urinary markers of outcome after chemotherapy (2009), Am. J. Pathol., 175, 1824-1830.
[Sadahiro 2010] Sadahiro, S.; Suzuki, T.; Maeda, Y.; Tanaka, A.; Ogoshi, K.; Kamijo, A.; Murayama, C.; Tsukioka, S.; Sakamoto, E.; Fukui, Y.; Oka, T. Molecular determinants of folate levels after leucovorin administration in colorectal cancer (2010), Cancer Chemother. Pharmacol., 65, 735-742.
[Organista-Nava 2010] Organista-Nava, J.; Gomez-Gomez, Y.; Saavedra-Herrera, M.V.; Rivera-Ramirez, A.B.; Teran-Porcayo, M.A.; Alarcon-Romero, L.d.e.l..C.; Illades-Aguiar, B.; Leyva-Vazquez, M.A. Polymorphisms of the gamma-glutamyl hydrolase gene and risk of relapse to acute lymphoblastic leukemia in Mexico (2010), Leuk. Res., 34, 728-732.
[Tsirulnikov 2012] Tsirulnikov, K.; Abuladze, N.; Bragin, A.; Faull, K.; Cascio, D.; Damoiseaux, R.; Schibler, M.J.; Pushkin, A. Inhibition of aminoacylase 3 protects rat brain cortex neuronal cells from the toxicity of 4-hydroxy-2-nonenal mercapturate and 4-hydroxy-2-nonenal (2012), Toxicol. Appl. Pharmacol., 263, 303-314.
[Kim 2013] Kim, S.E.; Cole, P.D.; Cho, R.C.; Ly, A.; Ishiguro, L.; Sohn, K.J.; Croxford, R.; Kamen, B.A.; Kim, Y.I. gamma-Glutamyl hydrolase modulation and folate influence chemosensitivity of cancer cells to 5-fluorouracil and methotrexate (2013), Br. J. Cancer, 109, 2175-2188.
[Kim 2015] Kim, S.E.; Hinoue, T.; Kim, M.S.; Sohn, K.J.; Cho, R.C.; Cole, P.D.; Weisenberger, D.J.; Laird, P.W.; Kim, Y.I. gamma-Glutamyl hydrolase modulation significantly influences global and gene-specific DNA methylation and gene expression in human colon and breast cancer cells (2015), Genes Nutr., 10, 444.
[Chuankhayan 2013] Chuankhayan, P.; Kao, T.T.; Lin, C.C.; Guan, H.H.; Nakagawa, A.; Fu, T.F.; Chen, C.J. Structural insights into the hydrolysis and polymorphism of methotrexate polyglutamate by zebrafish gamma-glutamyl hydrolase (2013), J. Med. Chem., 56, 7625-7635.
[Fujimoto 2012] Fujimoto, Z.; Kimura, K. Crystal structure of bacteriophage phiNIT1 zinc peptidase PghP that hydrolyzes gamma-glutamyl linkage of bacterial poly-gamma-glutamate (2012), Proteins Struct. Funct. Bioinform., 80, 722-732.